# Tebentafusp (USAN/INN)
KEGG drug D12296
Also called: Tebentafusp-tebn; Kimmtrak (TN)

## Properties
* Type: Peptide
* Sequence: (Heavy chain) AIQMTQSPSS LSASVGDRVT ITCRASQDIR NYLNWYQQKP GKAPKLLIYY TSRLESGVPS RFSGSGSGTD YTLTISSLQP EDFATYYCQQ GNTLPWTFGQ GTKVEIKGGG GSGGGGSGGG GSGGGGSGGG SEVQLVESGG GLVQPGGSLR LSCAASGYSF TGYTMNWVRQ APGKGLEWVA LINPYKGVST YNQKFKDRFT ISVDKSKNTA YLQMNSLRAE DTAVYYCARS GYYGDSDWYF DVWGQGTLVT VSSGGGGSDG GITQSPKYLF RKEGQNVTLS CEQNLNHDAM YWYRQDPGQG LRLIYYSWAQ GDFQKGDIAE GYSVSREKKE SFPLTVTSAQ KNPTAFYLCA SSWGAPYEQY FGPGTRLTVT EDLKNVFPPE VAVFEPSEAE ISHTQKATLV CLATGFYPDH VELSWWVNGK EVHSGVCTDP QPLKEQPALN DSRYALSSRL RVSATFWQDP RNHFRCQVQF YGLSENDEWT QDRAKPVTQI VSAEAWGRAD (Light chain) AQQGEEDPQA LSIQEGENAT MNCSYKTSIN NLQWYRQNSG RGLVHLILIR SNEREKHSGR LRVTLDTSKK SSSLLITASR AADTASYFCA TDGSTPMQFG KGTRLSVIAN IQKPDPAVYQ LRDSKSSDKS VCLFTDFDSQ TNVSQSKDSD VYITDKCVLD MRSMDFKSNS AVAWSNKSDF ACANAFNNSI IPEDT (Disulfide bridge: H23-H88, H153-H227, H281-H349, H401-H466, H427-L157, L23-L89, L132-L182)

## Efficacy
* Antineoplastic

## Diseases
* Uveal melanoma (HLA-A*02:01 positive)

## Targets
* CD3
* PMEL (gp100)

## Pathways of the targets
* T cell receptor signaling pathway (hsa04660)

## Classification
* Anatomical Therapeutic Chemical (ATC) classification > L ANTINEOPLASTIC AND IMMUNOMODULATING AGENTS > L01 ANTINEOPLASTIC AGENTS > L01X OTHER ANTINEOPLASTIC AGENTS > L01XX Other antineoplastic agents > L01XX75 Tebentafusp
* USP drug classification > Antineoplastics > Antineoplastics, Other > Antineoplastics, Miscellaneous > Tebentafusp
* Target-based classification of drugs > Cell surface molecules and ligands > Other cell surface molecules > CD molecules > CD3
* Target-based classification of drugs > Not elsewhere classified > Cellular process > Membrane trafficking > PMEL (gp100)
* New drug approvals in the USA [br08319.html] > New molecular entities and new therapeutic biological products
* New drug approvals in Europe [br08329.html] > European public assessment reports (EPAR) authorised medicine
* New drug approvals in the USA, Europe and Japan [br08328.html] > Approval dates by FDA, EMA and PMDA
* Pharmacogenomic biomarkers [br08341.html] > Somatic variations in targeted cancer therapies

## Comment
* Fusion protein
* Treatment of uveal melanoma
* ATC code: L01XX75
* Product: D12296<US>

## Cross-references
* CAS: 1874157-95-5
* PubChem: 497620709
